Organism: Chitinophaga pinensis DSM 2588
Source: RegPrecise 3
Regulator type: Transcription factor
Size: 1 genes in 1 operons
Method: comparative genomics reconstruction; positions are relative to the first gene's start codon

Regulated operons:
- SSF55729. Site: ATCTGTACTGG-(13)-ATGTGTACAAT at -86 (score 6.7). Genes: SSF55729 (Cpin_6694): Acyl-CoA N-acyltransferase.

Regulon: Cpin_6695 regulon
Regulator family: GntR/MocR
Regulator locus tag: Cpin_6695
Regulog: Cpin_6695 - Sphingobacteria
